C1d-C5a:C1b-*:C1a+C1z+O1a-C1a+C1z+O5a
KEGG reaction class RC01193 (atom-type changes at the reaction centre, the different atoms and the matched atoms)

[Substrate-product pairs]
* 17alpha-Hydroxypregnenolone / 17alpha,20alpha-Dihydroxycholesterol

[Reactions]
* 17alpha,20alpha-Dihydroxycholesterol + 2 Oxygen + 4 H+ + 4 Reduced adrenal ferredoxin <=> 17alpha-Hydroxypregnenolone + 4-Methylpentanal + 3 H2O + 4 Oxidized adrenal ferredoxin (R04676)
